Caption: Proposed mechanism of action for APC-targeted LNP–mRNA. The interaction between targeted mRNA–lipid nanoparticles (LNPs) and antigen-presenting cells (APCs) occurs through specific ligands that engage with receptors on the APC surface. This receptor engagement can initiate the production of interferons (IFNs) and other cytokines or chemokines (1). Following this, the LNP–mRNA complex is internalized through endocytosis (2), allowing the mRNA within the endosome to engage with membrane-bound Toll-like receptors (TLRs) (3). The activation of TLRs triggers signaling pathways that lead to the production of Type I IFNs and pro-inflammatory cytokines (4). Subsequently, the mRNA escapes the endosome and is released into the cytosol, where it can be translated by ribosomes (5). The resulting protein may be secreted outside the host cell (7a) and taken up by other APCs (8a), where it is processed into peptides for presentation on MHC class II molecules (9), facilitating recognition by CD4+ T lymphocytes (10). Alternatively, the translated proteins can be degraded into peptides by the proteasome within the same cell (6). These antigenic peptides are transported into the endoplasmic reticulum and can be loaded onto MHC class I and/or class II molecules through a less common pathway (7b). The complexes formed by MHC–peptide epitopes are then presented on the APC surface, where they can bind to the T cell receptor (TCR) of CD8+ and/or CD4+ T lymphocytes (8b). Reprinted with permission from Ref. [83] under the Creative Commons Attribution 4.0 International License
Paper: The Impact of COVID-19 on RNA Therapeutics: A Surge in Lipid Nanoparticles and Alternative Delivery Systems. Nargish Parvin, et al. Pharmaceutics. 2024 Nov;16(11). PMC11597542, F5
Pathway figure: Action for APC-targeted LNP–mRNA
